Ionic versus signaling pathways for cardiotonic steroid effects
Endogenous cardiotonic steroids and cardiovascular disease, where to next?. Davor Pavlovic. Cell Calcium. 2020 Mar;86:102156. PMC7031694, Fig. 2

Schematic diagram of ionic versus signaling pathways for cardiotonic steroid effects. In the classic pathway (shown on the left), CTS binds and inhibits the NKA, which in turn is accompanied by changes in cytosolic [Na+]. The increase in cytosolic [Na+] then reduces NCX activity and induces an increase in cytosolic [Ca2+]. High cytosolic [Ca2+] mediates muscle contraction (inotropy) or activates a variety of signaling pathways. It is unclear whether the effects of CTS on heart rate (bradycardia) are also mediated via the ionic pathway. The signaling pathway (shown on the right hand side) occurs in the caveolar domain and involves the physical interaction with Src. When the CTS binds the NKA, SRC gets activated inducing further activation of mitogen-activated protein kinase (ERK) through activation of its mitogen-activated protein kinase kinase (MEK).

Text mining of the figure suggests these Homo sapiens genes: EGF, EGFR, SRC
